G protein signaling pathways
Mus musculus pathway, WikiPathways WP232
This pathway was inferred from Homo sapiens pathway WP35(r20751)] with a 94% conversion rate.
Classified as: G protein mediated signaling pathway

G proteins, short for guanine nucleotide-binding proteins, are a family of proteins involved in second messenger cascades.
G proteins are so called because they function as "molecular switches". They alternate from 'inactive' guanosine diphosphate (GDP) to 'active' guanosine triphosphate (GTP), which is a binding state, and which proceeds to regulate downstream cell processes.

Source: Wikipedia

Interactions (the order is not curated; it follows the arrows of the diagram):
1. (Gnao1, Gnaz, Gnai1, Gnai3, Gnai2) -| (Adcy3, Adcy5, Adcy4, Adcy6, Adcy2, Adcy9, Adcy1, Adcy8, Adcy7)
2. (Gnao1, Gnaz, Gnai1, Gnai3, Gnai2) -> Kcnj3
3. (Adcy3, Adcy5, Adcy4, Adcy6, Adcy2, Adcy9, Adcy1, Adcy8, Adcy7) -> cAMP
4. cAMP -> (Prkar2b, Prkar1b, Prkar1a, Prkacb, Prkar2a, Prkaca, PRKACG)
5. (Prkar2b, Prkar1b, Prkar1a, Prkacb, Prkar2a, Prkaca, PRKACG) -> Transcription (dashed line)
6. (Gnaq, Gna14, Gna11, Gna15) -> Plcb3
7. Plcb3 -> DAG (dashed line)
8. Plcb3 -> IP3
9. Plcb3 -> (Rras, Nras, Hras1, Kras) (dashed line)
10. DAG -> (Prkcd, Prkcb, Prkch, Prkd1, Prkd3, Prkcq, Prkce, Prkcc (Prkcg), Prkca, Prkci, Prkcz)
11. (Prkcd, Prkcb, Prkch, Prkd1, Prkd3, Prkcq, Prkce, Prkcc (Prkcg), Prkca, Prkci, Prkcz) -> Cell Response (dashed line)
12. IP3 -> Itpr1
13. Itpr1 -> Ca²⁺
14. Ca²⁺ -> (Prkcd, Prkcb, Prkch, Prkd1, Prkd3, Prkcq, Prkce, Prkcc (Prkcg), Prkca, Prkci, Prkcz)
15. Ca²⁺ -> (Ppp3cc, Ppp3ca)
16. Ca²⁺ -> Calm1
17. (Ppp3cc, Ppp3ca) -> Transcription (dashed line)
18. Calm1 -> Cell Response (dashed line)
19. (Gna13, Gna12) -> Arhgef1
20. Arhgef1 -> Rhoa
21. Rhoa -> Slc9a1 (dashed line)
22. Slc9a1 -> Cytoskeletal Changes (dashed line)
23. (Gnas, Gnal) -> (Adcy3, Adcy5, Adcy4, Adcy6, Adcy2, Adcy9, Adcy1, Adcy8, Adcy7)
24. cAMP Phosphodiesterases -| cAMP

Also drawn, without a connecting line: (Akap8, Akap1, Akap5, Akap7, Akap3, Akap6, Akap13, Akap12, Akap4, Akap11, Akap2 (Pakap), Akap10, Akap9); (Gng10, Gng12, Gng11, Gng13, Gngt1, Gngt2, Gng8, Gng7, Gng5, Gng3, Gng4); (Pde7b, Pde4a, Pde1b, Pde4d, Pde8b, Pde1a, Pde1c, Pde8a, Pde4c, Pde4b, Pde7a); (Gnb3, Gnb2, Gnb5, Gnb1)

Genes and proteins (91): Prkar2b, Gng10, Pde7b, Adcy3, Adcy5, Gng12, Gng11, Akap8, Ppp3cc, Akap1, Prkar1b, Gnas, Prkcd, Gnb3, Pde4a, Pde1b, Gnaq, Gnao1, Pde4d, Prkcb, Rras, Gna14, Akap5, Gnaz, Adcy4, Pde8b, Nras, Gng13, Gngt1, Gnb2, Prkar1a, Gna11, Prkch, Ppp3ca, Gnai1, Calm1, Prkacb, Prkar2a, Gnb5, Kcnj3, Plcb3, Akap7, Gna13, Adcy6, Akap3, Pde1a, Pde1c, Adcy2, Gnal, Prkd1, Prkd3, Adcy9, Akap6, Adcy1, Akap13, Gna15, Pde8a, Akap12, Rhoa, Akap4, Gnai3, Akap11, Gngt2, Prkcq, Pakap, Pde4c, Gng8, Prkce, Gng7, Prkcg, Gnb1, Prkca, Prkci, Gng5, Gng3, Hras, Prkcz, Arhgef1, Akap10, Adcy8, Adcy7, Prkaca, Pde4b, Kras, Pde7a, Akap9, Gng4, Gna12, Itpr1, Slc9a1, Gnai2

Metabolites: IP3, Ca²⁺, DAG, cAMP

Diagram labels: G12/13; G beta; AKAPs; G gamma; Adenylate Cyclases; Protein Kinase C; Phosphatase 2B; Protein Kinase A
References:
- Stryer L et al. (1986) G proteins: a family of signal transducers. Annu Rev Cell Biol. PMID 3103658
- Neves SR et al. (2002) G protein pathways. Science. PMID 12040175